MNXR173002: reaction in the MetaNetX namespace

Reaction: 24-epi-Brassinolide 22-O-sulfate (MNXM1100267) + adenosine 3',5'-bisphosphate (MNXM1103458) = 3'-phosphoadenylyl sulfate (MNXM1104555) + 24-epi-brassinolide (MNXM1108442)
Not balanced or not checked.
Compounds:
- 24-epi-Brassinolide 22-O-sulfate (MNXM1100267; sabiorkM:31333)
- adenosine 3',5'-bisphosphate (MNXM1103458; chebi:58343), C10H11N5O10P2, charge -4, SMILES NC1=NC=NC2=C1N=CN2[C@@H]1O[C@H](COP(=O)([O-])[O-])[C@@H](OP(=O)([O-])[O-])[C@H]1O
- 3'-phosphoadenylyl sulfate (MNXM1104555; chebi:58339), C10H11N5O13P2S, charge -4, SMILES NC1=NC=NC2=C1N=CN2[C@@H]1O[C@H](COP(=O)([O-])OS(=O)(=O)[O-])[C@@H](OP(=O)([O-])[O-])[C@H]1O
- 24-epi-brassinolide (MNXM1108442; chebi:27722), C28H48O6, charge 0, SMILES CC(C)[C@@H](C)[C@@H](O)[C@H](O)[C@@H](C)[C@H]1CC[C@H]2[C@@H]3COC(=O)[C@H]4C[C@H](O)[C@H](O)C[C@]4(C)[C@H]3CC[C@]12C
EC numbers: 2.8.2

The same reaction in each source database:
- SABIO-RK 15231: 3'-Phosphoadenylyl sulfate + 24-epi-Brassinolide = Adenosine 3',5'-bisphosphate + 24-epi-Brassinolide 22-O-sulfate
